Candidate Homo sapiens genes, from OCR of the figure and alias matching: PTEN, MTOR, BRAF, TSC1, TSC2, BAD
Candidate Mus musculus genes, from OCR of the figure and alias matching: Pten, ras, Mtor, Rictor, Braf, Tsc1, Tsc2, Bad

Caption: Sample signalling scheme showing pathways known to be active in melanoma. Preclinical studies support the combined targeting of either BRAF/MAPK and PI3K/AKT pathway or the BRAF/MAPK and mTOR signalling pathways in melanoma. It is likely that the combined inhibition of BRAF/PI3K pathways will have synergistic effects at the level of growth inhibition, via effects upon cyclin D1 expression, as well as through increased expression of the cyclin dependent kinase inhibitor p21waf-1/cip-1. Inhibition of the AKT/mTOR pathway is likely to affect cell survival via modulation of BAD/Bcl-2, as well as affecting protein translation at the level of S-6-kinase (S6K).
Paper: Integrating BRAF/MEK inhibitors into combination therapy for melanoma. K S M Smalley, et al. Br J Cancer. 2009 Feb 10;100(3):431-435. PMC2658537, F1
Pathway figure: Sample signalling scheme showing pathways known to be active in melanoma
